B(0,+)AT1-rBAT heteromeric amino acid transporter complex
Organism: Homo sapiens
Complex Portal accession: CPX-8184
Also called: SLC3A1-SLC7A9 complex; b0,+AT-rBAT complex
Assembly: Heterotetramer

L-type amino acid transporter which catalyses the transmembrane electroneutral reabsoption and exchange of extracellular cationic dibasic amino acids and cystine with intracellular neutral amino acids across the apical membrane of epithelial cells of the renal proximal tubule and small intestine in a sodium-independent manner.

Properties: A dimer of dimers, with SLC7A9 forming a C2 symmetrical homodimer with each protomer attached to a SLC3A1 light-chain subunit. Heteromeric amino acid transporters comprise a heavy subunit (SLC3 family) and a light subunit, (SLC7 family) linked by a disulfide bridge. Heavy subunits are ancillary proteins required for trafficking the holotransporter to the plasma membrane, whereas the light subunits transport amino acids and confer substrate specificity to the heterodimer. Membrane transporters must undergo at least four different structural conformations for transport to occur: the outward open extracellular side, allowing the substrate to bind to the transporter; a closed conformation still facing the extracellular side (outward occluded); a closed conformation facing towards the intracellular side (inward occluded); and, finally, a conformation open towards the intracellular side (inward open) allowing the substrate to be released into the cytosol. Calcium mediates higher-order assembly of the complex by stabilizing the interface between two SLC7A9 molecules, leading to super-dimerization.

Gene Ontology: high-affinity basic amino acid transmembrane transporter activity (GO:0005287); L-cystine transmembrane transporter activity (GO:0015184); brush border membrane (GO:0031526); transmembrane transporter complex (GO:1902495)

Components:
SLC7A9 (b(0,+)-type amino acid transporter 1, UniProt P82251), 2 copies
SLC3A1 (Amino acid transporter heavy chain SLC3A1, UniProt Q07837), 2 copies

Disease: Cystinuria is a renal tubular amino acid transport disorder characterized by recurrent formation of kidneys cystine stones. [ Orphanet : 214 ]
Rhea reactions: RHEA:71059, RHEA:71063, RHEA:71067, RHEA:71071, RHEA:71075, RHEA:70827
Reactome: R-HSA-379438
PDB structures: 6LID, 6YUP, 6LI9
EMDB maps: EMD-0904, EMD-10933, EMD-0903
Evidence: physical interaction evidence used in manual assertion (ECO:0000353); intact:EBI-46442252
References: PMID 32494597, PMID 32817565